# TEL1

Organism: Saccharomyces cerevisiae
Source: iPTMnet
Note: the organism is that of the substrates

Substrates (phosphorylation sites) (90):
- RAD9 (chromatin-binding protein RAD9): S989 (PhosphoGRID); PMID 15972895, 17563356, 18407956
- SAE2 (ssDNA endodeoxyribonuclease SAE2): S249 (PhosphoGRID); S289 (PhosphoGRID); S73 (PhosphoGRID); T279 (PhosphoGRID); T90 (PhosphoGRID); PMID 16861895, 18670132
- SPN1 (transcription factor SPN1): S23 (PhosphoGRID); PMID 17330950, 17563356, 18407956, 19684113, 19779198, 19795423, 19823750, 20190278, 20702584, 21177495
- TAF12 (Taf12p): S325 (PhosphoGRID); PMID 18407956, 20190278
- IES4 (Ies4p): S11 (PhosphoGRID); S2 (PhosphoGRID); S5 (PhosphoGRID); S6 (PhosphoGRID); S9 (PhosphoGRID); PMID 17693258, 18407956, 20190278, 19795423, 19823750, 21126336
- SPE4 (spermine synthase): S5 (PhosphoGRID); PMID 18407956, 20190278
- CDC73 (Cdc73p): S115 (PhosphoGRID); PMID 20190278
- LEO1 (Paf1-complex subunit LEO1): S339 (PhosphoGRID); S34 (PhosphoGRID); PMID 17563356, 20190278
- NMA111 (Nma111p): S993 (PhosphoGRID); PMID 20190278
- ARP7 (Arp7p): S470 (PhosphoGRID); PMID 20190278
- MRC1 (chromatin-modulating protein MRC1): S164 (PhosphoGRID); S189 (PhosphoGRID); S434 (PhosphoGRID); S965 (PhosphoGRID); T123 (PhosphoGRID); T151 (PhosphoGRID); T179 (PhosphoGRID); T242 (PhosphoGRID); T272 (PhosphoGRID); T653 (PhosphoGRID); T882 (PhosphoGRID); T90 (PhosphoGRID); PMID 12865299, 19515819, 20190278, 18407956
- DUN1 (serine/threonine protein kinase DUN1): S176 (PhosphoGRID); S274 (PhosphoGRID); S345 (PhosphoGRID); PMID 12967660, 17114794
- RSC4 (Rsc4p): S545 (PhosphoGRID); PMID 18407956, 20190278
- RSC30 (Rsc30p): S815 (PhosphoGRID); PMID 20190278
- MEC3 (Mec3p): S452 (PhosphoGRID); PMID 17563356, 18407956
- TAF9 (chromatin modification protein): T25 (PhosphoGRID); PMID 20190278
- ENP1 (snoRNA-binding rRNA-processing protein ENP1): S172 (PhosphoGRID); PMID 17563356, 18407956, 19779198
- DAK1 (dihydroxyacetone kinase): S563 (PhosphoGRID); PMID 18407956, 20190278
- SPT7 (SAGA histone acetyltransferase complex subunit SPT7): T78 (PhosphoGRID); PMID 17563356, 18407956, 19779198, 20190278
- HTB2 (histone H2B): T129 (PhosphoGRID); PMID 20190278
- TOA2 (transcription initiation factor IIA subunit gamma): S102 (PhosphoGRID); S104 (PhosphoGRID); S95 (PhosphoGRID); PMID 17563356, 18407956, 20190278, 19779198
- VMA2 (H(+)-transporting V1 sector ATPase subunit B): S511 (PhosphoGRID); PMID 17330950, 17563356, 18407956, 19684113, 19779198, 19795423, 19823750, 20702584, 21126336
- SWI3 (Swi3p): S185 (PhosphoGRID); S88 (PhosphoGRID); PMID 18407956, 19779198, 19795423, 19823750, 20190278, 17563356, 21126336, 21177495
- SLT2 (mitogen-activated serine/threonine-protein kinase SLT2): S428 (PhosphoGRID); PMID 18407956, 19805511, 20489023
- DST1 (transcription elongation factor DST1): S116 (PhosphoGRID); PMID 18407956, 19779198, 20190278
- SIR4 (chromatin-silencing protein SIR4): S692 (PhosphoGRID); PMID 18407956, 20190278
- BIR1 (survivin): S751 (PhosphoGRID); PMID 18407956, 20190278
- PXL1 (Pxl1p): S106 (PhosphoGRID); T108 (PhosphoGRID); PMID 21177495
- SIN3 (transcriptional regulator SIN3): S1126 (PhosphoGRID); PMID 20190278
- ZIP1 (Zip1p): S75 (PhosphoGRID); PMID 20951350
- STH1 (RSC chromatin remodeling complex ATPase subunit STH1): S1172 (PhosphoGRID); T1166 (PhosphoGRID); PMID 20190278, 18407956, 21126336
- RTT107 (Rtt107p): S743 (PhosphoGRID); S800 (PhosphoGRID); S806 (PhosphoGRID); PMID 14988729, 17330950, 20190278, 18407956, 19779198, 17563356
- SGF73 (deubiquitination module subunit SGF73): S22 (PhosphoGRID); PMID 18407956, 20190278
- HPR1 (Hpr1p): S675 (PhosphoGRID); PMID 17563356, 18407956, 19795423, 19823750, 20190278
- DAD3 (Dad3p): S43 (PhosphoGRID); PMID 20190278
- MET12 (methylenetetrahydrofolate reductase (NAD(P)H) MET12): S120 (PhosphoGRID); PMID 18407956, 20190278
- CBF5 (pseudouridine synthase CBF5): S395 (PhosphoGRID); S399 (PhosphoGRID); PMID 19779198, 19795423, 19823750, 20190278, 20702584, 21126336, 21177495, 17563356, 18407956
- PFK1 (6-phosphofructokinase subunit alpha): S3 (PhosphoGRID); PMID 18407956, 20190278, 21126336
- SOK2 (Sok2p): S719 (PhosphoGRID); PMID 17563356
- HSP26 (chaperone protein HSP26): S208 (PhosphoGRID); S211 (PhosphoGRID); PMID 11875433, 18407956, 19684113, 19779198, 20190278
- HOP1 (Hop1p): S22 (PhosphoGRID); S298 (PhosphoGRID); S311 (PhosphoGRID); S454 (PhosphoGRID); S69 (PhosphoGRID); T181 (PhosphoGRID); T318 (PhosphoGRID); T547 (PhosphoGRID); PMID 18329363
- RIF1 (DNA-binding protein RIF1): S1351 (PhosphoGRID); PMID 17563356
- MCD1 (kleisin alpha): S307 (PhosphoGRID); PMID 18407956, 20190278
- DAD1 (Dad1p): S89 (PhosphoGRID); PMID 20190278
- RAD53 (serine/threonine/tyrosine protein kinase RAD53): S485 (PhosphoGRID); S489 (PhosphoGRID); PMID 16085488, 20190278, 15972895
- POL31 (DNA-directed DNA polymerase delta subunit POL31): S20 (PhosphoGRID); PMID 18407956, 20190278
- ZPR1 (zinc finger-containing protein ZPR1): T407 (PhosphoGRID); PMID 18407956, 20190278
- SUM1 (Sum1p): S712 (PhosphoGRID); PMID 17563356, 18407956, 19779198, 20190278
- RFA3 (Rfa3p): S34 (PhosphoGRID); PMID 20190278
- SAP185 (Sap185p): S14 (PhosphoGRID); PMID 20190278
- MEC1 (protein kinase MEC1): S38 (PhosphoGRID); PMID 17563356, 18407956, 20190278
- RAD23 (Rad23p): S121 (PhosphoGRID); PMID 18407956, 20190278, 21177495
- POL3 (DNA-directed DNA polymerase delta POL3): S56 (PhosphoGRID); PMID 17563356
- RSC2 (Rsc2p): T11 (PhosphoGRID); PMID 20190278
- DNA2 (bifunctional ATP-dependent DNA helicase/ssDNA endodeoxyribonuclease DNA2): S287 (PhosphoGRID); PMID 20190278
- BDF1 (chromatin-binding protein BDF1): S630 (PhosphoGRID); PMID 20190278
- SLX4 (Slx4p): S289 (PhosphoGRID); S329 (PhosphoGRID); S499 (PhosphoGRID); S627 (PhosphoGRID); S659 (PhosphoGRID); S725 (PhosphoGRID); T457 (PhosphoGRID); T474 (PhosphoGRID); T597 (PhosphoGRID); T72 (PhosphoGRID); PMID 17636031, 18407956, 20670896, 20190278
- ABD1 (mRNA (guanine-N7)-methyltransferase): S12 (PhosphoGRID); PMID 20190278
- CBF1 (Cbf1p): S45 (PhosphoGRID); S48 (PhosphoGRID); PMID 17563356, 18407956, 19684113, 19779198, 19795423, 19823750, 20190278, 21177495
- SWR1 (chromatin-remodeling protein SWR1): T657 (PhosphoGRID); PMID 20190278
- ABF1 (DNA-binding protein ABF1): S193 (PhosphoGRID); PMID 17563356, 18407956, 21177495
- MSH6 (mismatch repair ATPase MSH6): S102 (PhosphoGRID); S130 (PhosphoGRID); T451 (PhosphoGRID); PMID 17563356, 18407956, 20190278, 17287358
- BCD1 (Bcd1p): S330 (PhosphoGRID); PMID 17330950, 20190278
- RFA1 (replication factor A subunit protein RFA1): S178 (PhosphoGRID); PMID 14642562, 17563356, 18407956, 19684113, 19779198, 19795423, 19823750, 20190278, 20702584, 21177495
- PWP2 (snoRNA-binding rRNA-processing protein PWP2): S664 (PhosphoGRID); PMID 18407956, 19779198, 20190278
- YSH1 (cleavage polyadenylation factor subunit YSH1): S517 (PhosphoGRID); PMID 17563356, 18407956, 20190278
- PSY4 (Psy4p): S415 (PhosphoGRID); PMID 18407956, 20190278
- HSP12 (lipid-binding protein HSP12): S21 (PhosphoGRID); PMID 17287358, 17563356, 18407956, 19779198, 19795423, 19823750, 20190278, 21177495
- INO80 (chromatin-remodeling ATPase INO80): S102 (PhosphoGRID); PMID 20190278
- RAD17 (Rad17p): S357 (PhosphoGRID); PMID 17563356, 18407956, 19795423, 19823750
- DDC1 (Ddc1p): T602 (PhosphoGRID); PMID 18541674, 20005839
- MLH1 (mismatch repair ATPase MLH1): S441 (PhosphoGRID); PMID 17563356, 18407956
- LSC2 (succinate--CoA ligase (GDP-forming) subunit beta): S276 (PhosphoGRID); PMID 18407956, 20190278
- NIP1 (translation initiation factor eIF3 core subunit c): S103 (PhosphoGRID); S98 (PhosphoGRID); S99 (PhosphoGRID); PMID 11875433, 17330950, 17563356, 18407956, 19684113, 19779198, 20702584, 21177495
- CDC13 (telomere-binding protein CDC13): S225 (PhosphoGRID); S249 (PhosphoGRID); S255 (PhosphoGRID); PMID 17108359, 20837994
- NUP2 (nucleoporin NUP2): S399 (PhosphoGRID); PMID 17563356
- CYC8 (transcription regulator CYC8): S780 (PhosphoGRID); PMID 17563356
- NDD1 (Ndd1p): S525 (PhosphoGRID); PMID 20190278
- YTA7 (chromatin segregase YTA7): S1142 (PhosphoGRID); PMID 15972895, 17563356, 18407956, 19779198, 19795423, 19823750, 20190278, 20489023, 20702584, 21126336, 21177495
- ISW2 (DNA translocase): S1082 (PhosphoGRID); PMID 17330950, 17563356, 18407956, 19779198, 20190278
- TAF10 (Taf10p): S146 (PhosphoGRID); PMID 18407956, 20190278
- GLC7 (type 1 serine/threonine-protein phosphatase catalytic subunit GLC7): S3 (PhosphoGRID); PMID 20190278, 20489023
- TRM8 (tRNA (guanine46-N7)-methyltransferase): S7 (PhosphoGRID); PMID 17563356, 18407956
- ASG1 (Asg1p): S166 (PhosphoGRID); PMID 17563356, 18407956, 20190278
- EAF3 (Eaf3p): S50 (PhosphoGRID); PMID 17563356, 18407956, 20190278
- DPB4 (DNA polymerase epsilon noncatalytic subunit): S183 (PhosphoGRID); PMID 17563356, 20190278, 21177495
- PRP19 (E3 ubiquitin-protein ligase PRP19): S141 (PhosphoGRID); PMID 17563356, 18407956, 19779198, 20190278, 21177495
- IOC2 (Ioc2p): S262 (PhosphoGRID); S605 (PhosphoGRID); S760 (PhosphoGRID); PMID 18407956, 19779198, 20190278
- IES1 (Ies1p): S36 (PhosphoGRID); PMID 18407956, 20190278
- ACS2 (acetate--CoA ligase ACS2): S679 (PhosphoGRID); PMID 18407956, 20190278
